ST6GALNAC1 (Homo sapiens): relations recorded in Recon X
These relations were computed from reaction records, so a cited paper may support only one of the underlying steps.

ST6GALNAC1 catalyses a step that follows the step catalysed by GALNT1 [PMID 9765313, 10767557, 12417297, 12507512, 12634319, 15147861]; GALNT11 [PMID 9765313, 10767557, 12417297, 12507512, 12634319, 15147861]; GALNT12 [PMID 9765313, 10767557, 12417297, 12507512, 12634319, 15147861]; GALNT13 [PMID 9765313, 10767557, 12417297, 12507512, 12634319, 15147861]; GALNT14 [PMID 9765313, 10767557, 12417297, 12507512, 12634319, 15147861]; GALNT15 [PMID 9765313, 10767557, 12417297, 12507512, 12634319, 15147861]; GALNT2 [PMID 9765313, 10767557, 12417297, 12507512, 12634319, 15147861]; GALNT3 [PMID 9765313, 10767557, 12417297, 12507512, 12634319, 15147861]; GALNT4 [PMID 9765313, 10767557, 12417297, 12507512, 12634319, 15147861]; GALNT5 [PMID 9765313, 10767557, 12417297, 12507512, 12634319, 15147861]; GALNT6 [PMID 9765313, 10767557, 12417297, 12507512, 12634319, 15147861]; GALNT7 [PMID 9765313, 10767557, 12417297, 12507512, 12634319, 15147861]; GALNT8 [PMID 9765313, 10767557, 12417297, 12507512, 12634319, 15147861]; GALNT9 [PMID 9765313, 10767557, 12417297, 12507512, 12634319, 15147861]; SLC35A1 [PMID 9010752, 9644260, 10536037, 10742600, 11062056, 12668675 and 3 more]; ST3GAL1 [PMID 8027041, 10504389, 10536037].
ST6GALNAC1 catalyses a step that precedes the step catalysed by CHPT1 [PMID 10191259, 10536037, 12221122]; SLC35A1 [PMID 9010752, 9644260, 10536037, 10742600, 11062056, 12668675 and 3 more].
ST6GALNAC1 controls consumption of CMP-N-acetyl-beta-neuraminate(2-) [PMID 10536037, 10742600, 11062056, 12668675, 17123352]; Tn antigen; alpha-N-acetylneuraminyl-(2->3)-beta-D-galactosyl-(1->3)-N-acetyl-alpha-D-galactosaminyl group [PMID 10536037].
ST6GALNAC1 controls production of cytidine 5'-monophosphate(2-) [PMID 10536037, 10742600, 11062056, 12668675, 17123352].